(R)-3-hydroxy-(13Z)-eicosenoyl-CoA = (2E,13Z)-eicosadienoyl-CoA + H2O
Rhea reaction RHEA:39699

Left side:
- (R)-3-hydroxy-(13Z)-eicosenoyl-CoA [(3R,13Z)-3-hydroxyicosenoyl-CoA(4−)]: CHEBI:76561; formula C41H68N7O18P3S, charge -4; SMILES CCCCCC/C=C\CCCCCCCCC[C@@H](O)CC(=O)SCCNC(=O)CCNC(=O)[C@H](O)C(C)(C)COP(=O)([O-])OP(=O)([O-])OC[C@H]1O[C@@H](n2cnc3c(N)ncnc32)[C@H](O)[C@@H]1OP(=O)([O-])[O-]
Right side:
- (2E,13Z)-eicosadienoyl-CoA [(2E,13Z)-icosadienoyl-CoA(4−)]: CHEBI:76562; formula C41H66N7O17P3S, charge -4; SMILES CCCCCC/C=C\CCCCCCCCC/C=C/C(=O)SCCNC(=O)CCNC(=O)[C@H](O)C(C)(C)COP(=O)([O-])OP(=O)([O-])OC[C@H]1O[C@@H](n2cnc3c(N)ncnc32)[C@H](O)[C@@H]1OP(=O)([O-])[O-]
- H2O [water]: CHEBI:15377; formula H2O, charge 0; SMILES O
Reaction SMILES (left to right): CCCCCC/C=C\CCCCCCCCC[C@@H](O)CC(=O)SCCNC(=O)CCNC(=O)[C@H](O)C(C)(C)COP(=O)([O-])OP(=O)([O-])OC[C@H]1O[C@@H](N2C=NC3=C2N=CN=C3N)[C@H](O)[C@@H]1OP(=O)([O-])[O-]>>CCCCCC/C=C\CCCCCCCCC/C=C/C(=O)SCCNC(=O)CCNC(=O)[C@H](O)C(C)(C)COP(=O)([O-])OP(=O)([O-])OC[C@H]1O[C@@H](N2C=NC3=C2N=CN=C3N)[C@H](O)[C@@H]1OP(=O)([O-])[O-].[H]O[H]
Status: approved, chemically balanced.
Gene Ontology function: GO:0080023 (2E)-enoyl-CoA hydratase activity
Specific form of: a (3R)-3-hydroxyacyl-CoA = a (2E)-enoyl-CoA + H2O (RHEA:26526)

Literature: PMID:18554506
